Increase, SREBF1
Key event 2336, AOP-Wiki

Level of organisation: Molecular
Upstream events: Activation, Mineralocorticoid Receptor
Downstream events: Accumulation, Triglyceride

Part of:
- Mineralocorticoid Receptor Activation Leading to Increased Body Mass Index (AOP 580, as key event)